EC 1.14.20.15: L-threonyl-[L-threonyl-carrier protein] 4-chlorinase (BRENDA)
Synonyms: aliphatic halogenase, SyrB2, syringomycin biosynthesis enzyme 2, Thr3

Martinie, R.J.; Livada, J.; Chang, W.C.; Green, M.T.; Krebs, C.; Bollinger, J.M.; Silakov, A. Experimental correlation of substrate position with reaction outcome in the aliphatic halogenase, SyrB2 (2015), J. Am. Chem. Soc., 137, 6912-6919.
Organisms: Pseudomonas syringae, Pseudomonas syringae B301D
Natural substrates and products: the enzyme catalyzes chlorination of the C4 position of L-threonine appended via a thioester linkage to the phosphopantetheine arm of the companion aminoacyl carrier protein, SyrB1. The native substrate of SyrB2, Thr, is almost exclusively chlorinated, although non-native substrates undergo hydroxylation as well as chlorination. SyrB2 represents an intriguing case in which two different reaction outcomes catalyzed by this enzyme family (hydroxylation and halogenation) are observed [Pseudomonas syringae, Pseudomonas syringae B301D]
Substrates and products: non-native substrates undergo hydroxylation as well as chlorination. The cis-chloroferryl complex in enzyme SyrB2 reacts more rapidly with SyrB1 presenting L-aminobutyric acid or L-norvaline than with L-threonine. Selectivity for chlorination is also strongly modulated: L-threonine is almost exclusively chlorinated, L-aminobutyric acid is chlorinated and hydroxylated at C4 to similar extents, and L-norvaline is predominately hydroxylated at the C5 position. The differential reactivity observed for the different substrates might arise primarily from substrate-protein interactions that impact the partition between the axial and equatorial coordination isomers of the ferryl complex rather than from substrate positioning per se [Pseudomonas syringae, Pseudomonas syringae B301D]
Metals and ions: Fe2+ (dependent on) [Pseudomonas syringae]
Function: evolution (the enzyme SyrB2 from Pseudomonas syringae B301D is the founding member of the Fe/2OG aliphatic halogenases. In SyrB2, the sequence position that normally provides the carboxylate of the canonical facial triad of protein ligands is occupied by an alanine (Ala118), and the co-substrate, chloride (Cl?), occupies the vacated site in the iron coordination sphere.32 Fe/2OG halogenases mechanistically parallel the hydroxylases in that both employ ferryl intermediates as the H-abstracting species) [Pseudomonas syringae]; other factors might be involved in directing the halogenation outcome and the likelihood that proper substrate positioning is also essential to avoidance of hydroxylation in the other types of Fe/2OG-oxygenase reactivity, direct probing the positions of the various target C-H bonds relative to the iron center, coupling of NO, overview [Pseudomonas syringae]
Names used: aliphatic halogenase [Pseudomonas syringae]; SyrB2 [Pseudomonas syringae]

Huang, J.; Li, C.; Wang, B.; Sharon, D.; Wu, W.; Shaik, S. Selective chlorination of substrates by the halogenase SyrB2 is controlled by the protein according to a combined quantum mechanics/molecular mechanics and molecular dynamics study (2016), ACS Catal., 6, 2694-2704 .
Organisms: Pseudomonas syringae pv. syringae, Pseudomonas syringae pv. syringae B301D
Protein: syrB2 (Q9RBY6) [Pseudomonas syringae pv. syringae, Pseudomonas syringae pv. syringae B301D]
Metals and ions: Fe2+ (Fe2+-dependent enzyme) [Pseudomonas syringae pv. syringae]; Iron (the enzyme employs an Fe(IV)-oxo species to achieve selective C-H halogenation of L-threonine. Combined quantum mechanical/molecular mechanical (QM/MM) calculations show the presence of three Cl-Fe(IV)-oxo isomers which interconvert. The one having its oxo ligand pointing toward the target C-H bond is active during the hydrogen atom abstraction (H-abstraction) process. The fate of the formed Cl-FeIII-OH/R radical intermediate is determined by a hydrogenbonding interaction between the Arg254 residue and the OH ligand of Cl-Fe(III)-OH) [Pseudomonas syringae pv. syringae]
Function: metabolism (the enzyme is involved in the syringomycin E biosynthetic pathway) [Pseudomonas syringae pv. syringae]
Variants: A118D (suppressed H-bonding interaction of Arg254 with Cl-Fe(III)-OH and suppressed chlorination activity) [Pseudomonas syringae pv. syringae]; A118Q (suppressed H-bonding interaction of Arg254 with Cl-Fe(III)-OH and suppressed chlorination activity) [Pseudomonas syringae pv. syringae]; R247A (suppressed chlorination activity) [Pseudomonas syringae pv. syringae]; R247Q (suppressed chlorination activity) [Pseudomonas syringae pv. syringae]
Names used: SyrB2 [Pseudomonas syringae pv. syringae]; syringomycin biosynthesis enzyme 2 [Pseudomonas syringae pv. syringae]

Matthews, M.L.; Krest, C.M.; Barr, E.W.; Vaillancourt, F.H.; Walsh, C.T.; Green, M.T.; Krebs, C.; Bollinger, J.M. Substrate-triggered formation and remarkable stability of the C-H bond-cleaving chloroferryl intermediate in the aliphatic halogenase, SyrB2 (2009), Biochemistry, 48, 4331-4343 .
Organisms: Pseudomonas syringae pv. syringae, Pseudomonas syringae pv. syringae B301D
Protein: syrB2 (Q9RBY6) [Pseudomonas syringae pv. syringae, Pseudomonas syringae pv. syringae B301D]
Natural substrates and products: L-threonyl-[L-threonyl-carrier protein SyrB1] + 2-oxoglutarate + O2 + Cl- -> 4-chloro-L-threonyl-[L-threonyl-carrier protein SyrB1] + succinate + CO2 + H2O (the enzyme participates in syringomycin E biosynthesis) [Pseudomonas syringae pv. syringae, Pseudomonas syringae pv. syringae B301D]
Substrates and products: L-threonyl-[L-threonyl-carrier protein SyrB1] + 2-oxoglutarate + O2 + Cl- -> 4-chloro-L-threonyl-[L-threonyl-carrier protein SyrB1] + succinate + CO2 + H2O (the substrate consists of L-Thr tethered via thioester linkage to a covalently bound phosphopantetheine cofactor of a carrier protein, SyrB1. Without an appended amino acid, SyrB1 does not trigger formation of the chloroferryl intermediate state in SyrB2, even in the presence of free L-Thr or its analogues, but SyrB1 charged either by L-Thr or by any of several non-native amino acids does trigger the reaction by as much as 8000fold (for L-Thr-S-SyrB1). Triggering efficacy is sensitive to the structures of both the amino acid and the carrier protein, being diminished by 5-20fold when the native L-Thr is replaced by another amino acid and by about 40fold when SyrB1 is replaced by a heterologous carrier protein, CytC2. The SyrB2 chloroferryl state exhibits unprecedented stability (t1/2 = 30-110 min at 0°C), can be trapped in high concentration and purity by manual freezing without a cryosolvent, and represents an ideal target for structural characterization) [Pseudomonas syringae pv. syringae, Pseudomonas syringae pv. syringae B301D]
Metals and ions: Fe2+ (the chloroferryl intermediate state of the enzyme presents opportunities for structural characterization) [Pseudomonas syringae pv. syringae]
Function: metabolism (the enzyme participates in syringomycin E biosynthesis) [Pseudomonas syringae pv. syringae]
Names used: SyrB2 [Pseudomonas syringae pv. syringae]

Vaillancourt, F.; Vosburg, D.; Walsh, C. Dichlorination and bromination of a threonyl-S-carrier protein by the non-heme FeII halogenase SyrB2 (2006), ChemBioChem, 7, 748-752 .
Organisms: Pseudomonas syringae pv. syringae, Pseudomonas syringae pv. syringae B301D
Protein: syrB2 (Q9RBY6) [Pseudomonas syringae pv. syringae, Pseudomonas syringae pv. syringae B301D]
Substrates and products: L-threonyl-[L-threonyl-carrier protein SyrB1] + 2-oxoglutarate + O2 + 2 Cl- -> 4,4-dichloro-L-threonyl-[L-threonyl-carrier protein SyrB1] + succinate + CO2 + H2O [Pseudomonas syringae pv. syringae, Pseudomonas syringae pv. syringae B301D]; L-threonyl-[L-threonyl-carrier protein SyrB1] + 2-oxoglutarate + O2 + Br- -> 4-bromo-L-threonyl-[L-threonyl-carrier protein SyrB1] + succinate + CO2 + H2O [Pseudomonas syringae pv. syringae, Pseudomonas syringae pv. syringae B301D]; L-threonyl-[L-threonyl-carrier protein SyrB1] + 2-oxoglutarate + O2 + Cl- -> 4-chloro-L-threonyl-[L-threonyl-carrier protein SyrB1] + succinate + CO2 + H2O [Pseudomonas syringae pv. syringae, Pseudomonas syringae pv. syringae B301D]
Names used: SyrB2 [Pseudomonas syringae pv. syringae]

Fullone, M.R.; Paiardini, A.; Miele, R.; Marsango, S.; Gross, D.C.; Omura, S.; Ros-Herrera, E.; Bonaccorsi di Patti, M.C.; Lagana, A.; Pascarella, S.; Grgurina, I. Insight into the structure-function relationship of the nonheme iron halogenases involved in the biosynthesis of 4-chlorothreonine --Thr3 from Streptomyces sp. OH-5093 and SyrB2 from Pseudomonas syringae pv. syringae B301DR (2012), FEBS J., 279, 4269-4282 .
Organisms: Pseudomonas syringae pv. syringae, Pseudomonas syringae pv. syringae B301DR, Streptomyces sp. OH-5093
Protein: syrB2 (Q9RBY6) [Pseudomonas syringae pv. syringae, Pseudomonas syringae pv. syringae B301DR]; H6SG30 [Streptomyces sp. OH-5093]
Metals and ions: Fe2+ (Fe2+-dependent enzyme) [Pseudomonas syringae pv. syringae, Streptomyces sp. OH-5093]
Function: metabolism (the enzyme is involved in the biosynthesis of syringomycin) [Pseudomonas syringae pv. syringae]; metabolism (thr3 from Streptomyces sp. OH-5093 can replace the halogenase gene syrB2 in the biosynthesis of syringomycin, by functional complementation of the mutant Pseudomonas syringae pv. syringae strain BR135A1 inactivated in syrB2) [Streptomyces sp. OH-5093]
Variants: E102A (mutation abolishes the production of syringomycin, as shown by a lack of antifungal activity) [Pseudomonas syringae pv. syringae]; E105A (mutation abolishes the production of syringomycin, as shown by a lack of antifungal activity) [Streptomyces sp. OH-5093]; F121A (mutation abolishes the production of syringomycin, as shown by a lack of antifungal activity) [Pseudomonas syringae pv. syringae]; F124A (mutation abolishes the production of syringomycin, as shown by a lack of antifungal activity) [Streptomyces sp. OH-5093]; F195A (mutation abolishes the production of syringomycin, as shown by a lack of antifungal activity) [Pseudomonas syringae pv. syringae, Streptomyces sp. OH-5093]; F196A (inactive mutant enzyme) [Pseudomonas syringae pv. syringae]; F201A (inactive mutant enzyme) [Streptomyces sp. OH-5093]; N123A (strong decrease in antifungal activity. The residual activity is approximately 26-30%) [Pseudomonas syringae pv. syringae]; N126A (strong decrease in antifungal activity. The residual activity is approximately 26-30%) [Streptomyces sp. OH-5093]; R40A (mutant enzyme shows 26% residual activity) [Pseudomonas syringae pv. syringae]; R44A (mutant enzyme shows 26% residual activity) [Streptomyces sp. OH-5093]; Y107A (mutant enzyme shows 75% residual activity) [Pseudomonas syringae pv. syringae]; Y110A (mutant enzyme shows 74% residual activity) [Streptomyces sp. OH-5093]; Y178A (mutant enzyme shows 23-26% activity) [Pseudomonas syringae pv. syringae]; Y184A (mutant enzyme shows 23-26% activity) [Streptomyces sp. OH-5093]
Cloning: expression in Escherichia coli [Pseudomonas syringae pv. syringae, Streptomyces sp. OH-5093]
Names used: SyrB2 [Pseudomonas syringae pv. syringae]; Thr3 [Streptomyces sp. OH-5093]

Kulik, H.J.; Blasiak, L.C.; Marzari, N.; Drennan, C.L. First-principles study of non-heme Fe(II) halogenase SyrB2 reactivity (2009), J. Am. Chem. Soc., 131, 14426-14433 .
Organisms: Pseudomonas syringae pv. syringae, Pseudomonas syringae pv. syringae B301D
Protein: syrB2 (Q9RBY6) [Pseudomonas syringae pv. syringae, Pseudomonas syringae pv. syringae B301D]
Substrates and products: computational study of reaction at a model complex of the SyrB2 enzyme active site. The first step, alpha-ketoglutarate decarboxylation, is barrierless and exothermic, while the subsequent hydrogen abstraction step has an energetic barrier consistent with that accessible under biological conditions. The hydrogen abstraction and radical chlorination steps are strongly coupled: the barrier for the hydrogen abstraction step is reduced when carried out concomitantly with the exothermic chlorination step [Pseudomonas syringae pv. syringae, Pseudomonas syringae pv. syringae B301D]
Function: metabolism (the enzyme is involved in the syringomycin E biosynthetic pathway) [Pseudomonas syringae pv. syringae]

Borowski, T.; Noack, H.; Radon, M.; Zych, K.; Siegbahn, P.E. Mechanism of selective halogenation by SyrB2 a computational study (2010), J. Am. Chem. Soc., 132, 12887-12898 .
Organisms: Pseudomonas syringae pv. syringae, Pseudomonas syringae pv. syringae B301D
Protein: syrB2 (Q9RBY6) [Pseudomonas syringae pv. syringae, Pseudomonas syringae pv. syringae B301D]
Substrates and products: mechanism of the chlorination reaction of SyrB2 is studied with computational methods. The structure of the SyrB2-substrate complex is modeled with the use of molecular docking procedures. DFT calculations performed with a model involving all first-shell and several second-shell ligands of iron provide energy profiles, which suggest that the two forms of the oxoferryl species can both participate in the reaction. Relative energies of transition states for C-H bond cleavage by these two reactive oxoferryl species dictate the product specificity. The identity of the two oxoferryl species observed in the experimental works is proposed and confirmed by theoretical calculations of their Mössbauer isomer shifts and quadrupole splittings. CASPT2 energy calculations for the oxoferryl species in the quintet, triplet, and septet spin states, together with the DFT results for the reaction pathway, suggest that once the Fe(IV)-O species is formed, the reaction proceeds exclusively on the quintet potential energy surface [Pseudomonas syringae pv. syringae, Pseudomonas syringae pv. syringae B301D]
Names used: SyrB2 [Pseudomonas syringae pv. syringae]

Srnec, M.; Solomon, E.I. Frontier molecular orbital contributions to Chlorination versus hydroxylation selectivity in the non-heme iron halogenase SyrB2 (2017), J. Am. Chem. Soc., 139, 2396-2407 .
Organisms: Pseudomonas syringae pv. syringae, Pseudomonas syringae pv. syringae B301D
Protein: syrB2 (Q9RBY6) [Pseudomonas syringae pv. syringae, Pseudomonas syringae pv. syringae B301D]
Substrates and products: the ability of an Fe(IV)-O intermediate in SyrB2 to perform chlorination vs. hydroxylation is computationally evaluated for different substrates. Differential contribution of the two frontier molecular orbitals to chlorination vs. hydroxylation selectivity in SyrB2 is related to a reaction mechanism that involves two asynchronous transfers: electron transfer from the substrate radical to the iron center followed by late ligand (Cl- or OH-) transfer to the substrate [Pseudomonas syringae pv. syringae, Pseudomonas syringae pv. syringae B301D]
Names used: SyrB2 [Pseudomonas syringae pv. syringae]

Blasiak, L.C.; Vaillancourt, F.H.; Walsh, C.T.; Drennan, C.L. Crystal structure of the non-haem iron halogenase SyrB2 in syringomycin biosynthesis (2006), Nature, 440, 368-371 .
Organisms: Pseudomonas syringae pv. syringae, Pseudomonas syringae pv. syringae B301D
Protein: syrB2 (Q9RBY6) [Pseudomonas syringae pv. syringae, Pseudomonas syringae pv. syringae B301D]
Metals and ions: Fe2+ (non-haem Fe(II)-dependent enzyme, mononuclear iron enzyme. Crystallographic data confirm that halide ions bind directly to iron, before decarboxylation of 2-oxoglutarate and formation of a reactive ferryl-oxo species) [Pseudomonas syringae pv. syringae]
Function: metabolism (the enzyme is involved in syringomycin E biosynthesis) [Pseudomonas syringae pv. syringae]
Variants: A118D (mutant enzyme binds Fe(II), but the mutations completely abrogates chlorination activity) [Pseudomonas syringae pv. syringae]; A118E (mutant enzyme binds Fe(II), but the mutations completely abrogates chlorination activity) [Pseudomonas syringae pv. syringae]
Crystal structure: structure of SyrB2 with both a chloride ion and 2-oxoglutarate coordinated to the iron ion at 1.6 A resolution [Pseudomonas syringae pv. syringae]
Cloning: expression in Escherichia coli [Pseudomonas syringae pv. syringae]
Names used: SyrB2 [Pseudomonas syringae pv. syringae]

Vaillancourt, F.H.; Yin, J.; Walsh, C.T. SyrB2 in syringomycin E biosynthesis is a nonheme FeII alpha-ketoglutarate- and O2-dependent halogenase (2005), Proc. Natl. Acad. Sci. USA, 102, 10111-10116 .
Organisms: Pseudomonas syringae pv. syringae, Pseudomonas syringae pv. syringae B301D
Protein: syrB2 (Q9RBY6) [Pseudomonas syringae pv. syringae, Pseudomonas syringae pv. syringae B301D]
Natural substrates and products: L-threonyl-[L-threonyl-carrier protein SyrB1] + 2-oxoglutarate + O2 + Cl- -> 4-chloro-L-threonyl-[L-threonyl-carrier protein SyrB1] + succinate + CO2 + H2O (the enzyme participates in syringomycin E biosynthesis) [Pseudomonas syringae pv. syringae, Pseudomonas syringae pv. syringae B301D]
Substrates and products: L-threonyl-[L-threonyl-carrier protein SyrB1] + 2-oxoglutarate + O2 + Cl- -> 4-chloro-L-threonyl-[L-threonyl-carrier protein SyrB1] + succinate + CO2 + H2O (the enzyme can not chlorinate free L-Thr or the small molecule surrogate for L-Thr-S-SyrB1, L-Thr-S-N-acetylcysteamine) [Pseudomonas syringae pv. syringae, Pseudomonas syringae pv. syringae B301D]
Metals and ions: Fe2+ (the reaction requires Fe2+) [Pseudomonas syringae pv. syringae]
Function: metabolism (the enzyme participates in syringomycin E biosynthesis) [Pseudomonas syringae pv. syringae]
pH optimum: 7.5 (assay at) [Pseudomonas syringae pv. syringae]
Stability: autooxidative destruction after a small number of turnovers, the enzyme catalyze 7 turnovers before inactivation [Pseudomonas syringae pv. syringae]
Cloning: expression in Escherichia coli as His-tagged fusion protein [Pseudomonas syringae pv. syringae]
Names used: SyrB2 [Pseudomonas syringae pv. syringae]

Matthews, M.L.; Neumann, C.S.; Miles, L.A.; Grove, T.L.; Booker, S.J.; Krebs, C.; Walsh, C.T.; Bollinger, J.M. Substrate positioning controls the partition between halogenation and hydroxylation in the aliphatic halogenase, SyrB2 (2009), Proc. Natl. Acad. Sci. USA, 106, 17723-17728 .
Organisms: Pseudomonas syringae pv. syringae
Protein: syrB2 (Q9RBY6)
Substrates and products: L-threonyl-[L-threonyl-carrier protein SyrB1] + 2-oxoglutarate + O2 + Cl- -> 4-chloro-L-threonyl-[L-threonyl-carrier protein SyrB1] + succinate + CO2 + H2O (substrate positioning controls the partition between halogenation and hydroxylation)
Names used: SyrB2